RalA-binding protein 1 (RALBP1, UniProt Q15311)

Organism: Homo sapiens

Function
Can activate specifically hydrolysis of GTP bound to RAC1 and CDC42, but not RALA. Mediates ATP-dependent transport of S-(2,4-dinitrophenyl)-glutathione (DNP-SG) and doxorubicin (DOX) and is the major ATP-dependent transporter of glutathione conjugates of electrophiles (GS-E) and DOX in erythrocytes. Can catalyze transport of glutathione conjugates and xenobiotics, and may contribute to the multidrug resistance phenomenon. Serves as a scaffold protein that brings together proteins forming an endocytotic complex during interphase and also with CDK1 to switch off endocytosis, One of its substrates would be EPN1/Epsin

Transport
Doxorubicin: Cytoplasm => Extracellular Space; transporter in Cell Membrane
Vinblastine [Cytosol] + Water [Cytosol] + Adenosine triphosphate [Cytosol] => Vinblastine [Extracellular Space] + Phosphate [Cytosol] + Adenosine diphosphate [Cytosol]; enzyme in Cell Membrane
Vindesine [Cytosol] + Adenosine triphosphate [Cytosol] + Water [Cytosol] => Vindesine [Extracellular Space] + Adenosine diphosphate [Cytosol] + Phosphate [Cytosol]; enzyme in Cell Membrane
Vincristine [Cytosol] + Adenosine triphosphate [Cytosol] + Water [Cytosol] => Vincristine [Extracellular Space] + Adenosine diphosphate [Cytosol] + Phosphate [Cytosol]; enzyme in Cell Membrane
Vinorelbine [Cytosol] + Adenosine triphosphate [Cytosol] + Water [Cytosol] => Vinorelbine [Extracellular Space] + Adenosine diphosphate [Cytosol] + Phosphate [Cytosol]; enzyme in Cell Membrane

Reactions it takes part in
Ras-related protein Ral-A => RalA-binding protein 1
RalA-binding protein 1 => Cell division control protein 42 homolog with GTP + Ras-related C3 botulinum toxin substrate 1

Regulation
Ras-related protein Ral-A activates (+) RalA-binding protein 1
RalA-binding protein 1 inhibits (-) Cell division control protein 42 homolog
RalA-binding protein 1 activates (+) Ras-related C3 botulinum toxin substrate 1